Organism: Homo sapiens

Regulation collected from pathway and interaction resources:
CDK4 (Cyclin-dependent kinase 4) acts on [this gene product] [DIP, HINT, HPRD, HuRI, IntAct, Lit-BM-17, NetPath, PhosphoPoint, SPIKE, Wang; PMID 19237555, 11896535, 14641107, 16096642, 25910212, 26496610, 30217970, 33961781, 34591612, 9106657, 9447971, 10342870, 15232106, 16189514, 21516116, 21988832, 25416956, 27107012, 31515488, 32296183, 11360184, 16782892, 16985050, 23880157, 26186194, 9716181, 10477583, 14597415, 9508775]
CDK6 (Cyclin-dependent kinase 6) acts on [this gene product] [BioGRID, Cui2007, HINT, HPRD, HuRI, IntAct, Lit-BM-17, NetPath, PhosphoPoint, SPIKE, Wang; PMID 8114739, 16096642, 17517622, 29997244, 30217970, 32707033, 33961781, 34591612, 9447971, 11360184, 15232106, 21516116, 25416956, 27107012, 31515488, 32296183, 32814053, 16782892, 23602568, 26186194, 9716181, 10477583, 16713569]
CDKN1A (Cyclin-dependent kinase inhibitor 1) inhibits [this gene product] [HINT, HPRD, HuRI, IntAct, Lit-BM-17, SPIKE, Wang; PMID 26496610, 30217970, 30833792, 33961781, 34591612, 8756624, 15232106, 16189514, 21988832, 25241761, 25416956, 27107012, 31515488, 32296183, 23443559, 23880157, 26186194, 9716181, 16328436]
GSK3B (Glycogen synthase kinase-3 beta) inhibits [this gene product] [ACSN, BEL-Large-Corpus, Kinexus, PhosphoPoint, PhosphoSite, SIGNOR, Sparser, Wang, iPTMnet, phosphoELM; PMID 10385618, 10486203, 11124803, 11152665, 12459251, 12615961, 12969793, 14536078, 16039586, 16732330, 18167338, 19757160, 20537194, 15252116, 15326477, 15212693, 16331257, 17092340]
JUN (Transcription factor Jun) activates [this gene product] [ACSN, Wang; PMID 11274345, 16054035, 16396903, 16406505, 16880536, 17000779, 17439715, 18813803, 19190345, 19219074, 20107231, 8545107]
CTNNB1 (Catenin beta-1) inhibits (majority of sources) or activates [this gene product] [ACSN, Wang; PMID 16039586, 17143292, 17666529, 18974774, 19619488, 19623618, 21285352, 22290435, 22761862, 23343194]
LEF1 (Lymphoid enhancer-binding factor 1) inhibits (majority of sources) or activates [this gene product] [ACSN, Wang; PMID 16039586, 17143292, 17666529, 18974774, 19619488, 19623618, 21285352, 22290435, 22761862, 23343194]
TCF7 (Transcription factor 7) inhibits (majority of sources) or activates [this gene product] [ACSN, Wang; PMID 16039586, 17143292, 17666529, 18974774, 19619488, 19623618, 21285352, 22290435, 22761862, 23343194]
TCF7L1 (Transcription factor 7-like 1) inhibits (majority of sources) or activates [this gene product] [ACSN, Wang; PMID 16039586, 17143292, 17666529, 18974774, 19619488, 19623618, 21285352, 22290435, 22761862, 23343194]
TCF7L2 (Transcription factor 7-like 2) inhibits (majority of sources) or activates [this gene product] [ACSN, Wang; PMID 16039586, 17143292, 17666529, 18974774, 19619488, 19623618, 21285352, 22290435, 22761862, 23343194]
CDKN1B (Cyclin-dependent kinase inhibitor 1B) inhibits [this gene product] [HINT, HPRD, IntAct, NetPath, SPIKE, Wang; PMID 11360184, 33961781, 34591612, 10342870, 16189514, 14597415, 16328436]
MAPK12 (Mitogen-activated protein kinase 12) acts on [this gene product] [PhosphoSite, iPTMnet, phosphoELM; PMID 15252116, 15326477, 16331257, 22885699, 33122824]
CDK11B (Cyclin-dependent kinase 11B) acts on [this gene product] [HINT, HPRD, Lit-BM-17, NetPath, PhosphoPoint, Wang; PMID 12082095, 21988832, 17698582]
PCNA (DNA sliding clamp PCNA) inhibits [this gene product] [HINT, HPRD, SPIKE, Wang; PMID 33961781, 7908906, 16189514]
CDKN1C (Cyclin-dependent kinase inhibitor 1C) inhibits [this gene product] [HINT, Wang; PMID 33961781, 34591612]
E2F1 (Transcription factor E2F1) activates [this gene product] [ACSN, SPIKE, Wang; PMID 12611887, 18319725]
E2F2 (Transcription factor E2F2) activates [this gene product] [ACSN, SPIKE, Wang; PMID 12611887, 18319725]
E2F3 (Transcription factor E2F3) activates [this gene product] [ACSN, SPIKE, Wang; PMID 12611887, 18319725]
CUL1+RBX1+SKP1 complex inhibits [this gene product] [SIGNOR; PMID 22024926]
FBXL2 (F-box/LRR-repeat protein 2) inhibits [this gene product] [SIGNOR; PMID 22024926]
MAPK11 (Mitogen-activated protein kinase 11) acts on [this gene product] [PhosphoSite, RLIMS-P, iPTMnet, phosphoELM; PMID 15326477]
MAPK14 (Mitogen-activated protein kinase 14) acts on [this gene product] [Kinexus; PMID 15326477]
MAPK4 (Mitogen-activated protein kinase 4) acts on [this gene product] [HPRD, PhosphoPoint; PMID 16360641]
PPP1CA (Serine/threonine-protein phosphatase PP1-alpha catalytic subunit) activates [this gene product] [SIGNOR; PMID 16331257]
RUNX1 (Runt-related transcription factor 1) inhibits [this gene product] [HPRD, Wang; PMID 16287839]
Signalling regulators without a cited paper, each inhibits [this gene product]: CDKN2A, CDKN2B, CDKN2C, TRIM28 [Wang]; CDKN2D [HuRI, Wang]
Signalling regulators without a cited paper, each activates [this gene product]: ELK1, GAB2, GRB2, IL2, IL2RA, IL2RB, IL2RG, JAK1, JAK3, LCK, NMI, PIK3CA, PIK3R1, PTPN11, SHC1, SHC2, SHC3, SOS1, STAT1, STAT2, STAT3, STAT4, STAT5A, STAT5B, STAT6, TFDP1 [Wang]
Signalling regulators without a cited paper, each acts on [this gene product]: MAPK13 [PhosphoSite, iPTMnet, phosphoELM]
STAT3 (Signal transducer and activator of transcription 3) induces transcription of [this gene product] [GEREDB, KEGG, RegNetwork, TRED, TRRUST, DoRothEA confidence A; PMID 15184887, 16084951, 18310224]
TCF3 (Transcription factor E2-alpha) induces transcription of [this gene product] [ExTRI, NTNU.Curated, Pavlidis2021; PMID 11509675, 15367695, 19734904]
E2F1 (Transcription factor E2F1) induces transcription of [this gene product] [ENCODE-proximal, ExTRI, NTNU.Curated, PAZAR, TFactS, DoRothEA confidence A; PMID 12611887, 16300731]
TP53 (Cellular tumor antigen p53) represses transcription of [this gene product] [GEREDB, HTRI, HTRIdb, DoRothEA confidence D; PMID 17530187, 19861536]
ATF5 (Cyclic AMP-dependent transcription factor ATF-5) induces transcription of [this gene product] [ExTRI, GEREDB, GOA, TRRUST, DoRothEA confidence D; PMID 16300731]
CREB1 (Cyclic AMP-responsive element-binding protein 1) induces transcription of [this gene product] [ExTRI, NTNU.Curated, ReMap, DoRothEA confidence D; PMID 18160048]
CTNNB1 (Catenin beta-1) induces transcription of [this gene product] [TFactS; PMID 14557550]
ETS1 (Protein C-ets-1) represses transcription of [this gene product] [ExTRI, HOCOMOCO, NTNU.Curated, PAZAR, ReMap, DoRothEA confidence B; PMID 21841808]
ETV4 (ETS translocation variant 4) induces transcription of [this gene product] [ExTRI, GEREDB, NTNU.Curated, TRRUST, DoRothEA confidence D; PMID 17467662]
FOXP3 (Forkhead box protein P3) regulates transcription of [this gene product] [HTRIdb; PMID 20554955]
MYOD1 (Myoblast determination protein 1) induces transcription of [this gene product] [SIGNOR; PMID 10373569]
NANOG (Homeobox protein NANOG) induces transcription of [this gene product] [NTNU.Curated; PMID 22378194]
NR3C1 (Glucocorticoid receptor) represses transcription of [this gene product] [TRRUST, DoRothEA confidence D; PMID 9154817]
SMAD3 (SMAD family member 3) induces transcription of [this gene product] [ExTRI, NTNU.Curated; PMID 16055503]
STAT5A (Signal transducer and activator of transcription 5A) induces transcription of [this gene product] [ARACNe-GTEx, ExTRI, GEREDB, KEGG, ReMap, RegNetwork, TRED, DoRothEA confidence A; PMID 19734904]
TP63 (Tumor protein 63) induces transcription of [this gene product] [HTRI, HTRIdb, DoRothEA confidence D; PMID 19861536]
TP73 (Tumor protein p73) induces transcription of [this gene product] [HTRI, HTRIdb, DoRothEA confidence D; PMID 19861536]
Transcription factors without a cited paper, each induces transcription of [this gene product]: ESR1, ESR2, JUN [KEGG-MEDICUS]; FOS [KEGG-MEDICUS, PAZAR, DoRothEA confidence D]
Transcription factors without a cited paper, each regulates transcription of [this gene product]: FLI1 [ReMap, RegNetwork, TRED, DoRothEA confidence B]; STAT1 [KEGG, PAZAR, DoRothEA confidence A]; STAT5B [KEGG, ReMap, RegNetwork, TRED, DoRothEA confidence A]
hsa-miR-138-5p targets the mRNA of [this gene product] [miRTarBase; PMID 22362728, 23208504, 26823826]
hsa-miR-195-5p targets the mRNA of [this gene product] [miRTarBase; PMID 22217655, 23544130]
hsa-miR-16 targets the mRNA of [this gene product] [miR2Disease, miRTarBase, miRecords; PMID 18701644]
hsa-miR-34a* targets the mRNA of [this gene product] [miRTarBase; PMID 34056735]
hsa-miR-424-5p targets the mRNA of [this gene product] [miRTarBase; PMID 18701644]
hsa-miR-497 targets the mRNA of [this gene product] [miRTarBase; PMID 23544130]
hsa-miR-503 targets the mRNA of [this gene product] [miRTarBase; PMID 23967867]
Small molecules without a cited paper, each acts on [this gene product]: 44631912, 46220502, 5330286 [CancerDrugsDB]
Dephosphorylation at Thr283 by PPP1CA [SIGNOR; PMID 16331257]
Phosphorylation at Thr283 by GSK3B [BEL-Large-Corpus, KEA, PhosphoSite, SIGNOR, Sparser, phosphoELM; PMID 15252116, 15326477, 15212693, 16331257, 17092340]; PPP1CA [SIGNOR; PMID 16331257]; MAPK11 [PhosphoSite, RLIMS-P, phosphoELM; PMID 15326477]; MAPK14 [KEA; PMID 15326477]; MAPK12 [PhosphoSite, phosphoELM]; MAPK13 [PhosphoSite, phosphoELM]
Binding partners, no direction known: AKAP8 [HPRD, Lit-BM-17; PMID 14641107]; AR [NetPath, Wang; PMID 17698582]; ATF5 [HINT, HPRD; PMID 15358120]; ATP5F1C [HPRD, SPIKE; PMID 16169070]; CDK14 [HPRD, IntAct, Lit-BM-17; PMID 17517622]; CDK5 [HINT, HuRI, IntAct; PMID 33961781, 34591612, 32296183]; CRABP2 [HINT, HPRD, HuRI, Lit-BM-17, SPIKE; PMID 12482873, 16189514]; DTNBP1 [HPRD, SPIKE; PMID 16189514]; EFEMP2 [HPRD, SPIKE; PMID 16189514, 16713569]; EIF3K [HINT, HPRD, IntAct, Lit-BM-17, SPIKE; PMID 15327989, 21988832, 16189514]; MAF1 [HPRD, SPIKE; PMID 16189514]; MCM10 [HPRD, Lit-BM-17, SPIKE; PMID 15232106, 16189514]; POLR3GL [HuRI, IntAct; PMID 25416956, 31515488, 32296183]; PPP1CB [Lit-BM-17, SPIKE; PMID 17274640, 17145710]; PPP1CC [Lit-BM-17, SPIKE; PMID 17274640, 17145710]; RARA [HPRD, Lit-BM-17, SPIKE; PMID 12482873, 16713569]; VDR [HINT, HPRD; PMID 16105657]

Intercellular roles and location: intracellular
NetPath pathways: Androgen receptor (AR); B cell receptor (BCR); Thyroid-stimulating hormone (TSH)

Target: CCND3
Identifier: P30281
Protein name: G1/S-specific cyclin-D3